Pathway: N(7)-methylguanine-tRNA biosynthesis
Organism: Streptococcus uberis (strain ATCC BAA-854 / 0140J)

Class: tRNA modification

Member: tRNA (guanine-N(7)-)-methyltransferase, gene trmB (SUB1471), UniProt B9DVC2, EC 2.1.1.33
  guanosine(46) in tRNA + S-adenosyl-L-methionine = N(7)-methylguanosine(46) in tRNA + S-adenosyl-L-homocysteine [RHEA:42708]
  Evidence for the pathway: by sequence model
